Deposition of Ionizing Energy leads to Increase, Oxidative Stress
Key event relationship 3240, AOP-Wiki
Upstream event: Deposition of Ionizing Energy
Downstream event: Increase, Oxidative Stress

Part of:
- Deposition of ionizing energy leads to population decline via impaired meiosis (AOP 396)